FANCI (FA complementation group I)
Homo sapiens, PhosphoSitePlus regulatory sites

Protein type: Cell cycle regulation; DNA repair, damage
UniProt: Q9NVI1

Modified sites with a known effect (4):
- K523 ubiquitylation: CLILVLRkAMFANQL | domain FANCI_S2 | function: intracellular localization | process: DNA repair, induced; DNA repair, inhibited | PMID 17460694; 20971953; 21896657; 22855611
- S556 phosphorylation: VLGSLSSsQCSQSLS | domain FANCI_HD2 | function: molecular association, regulation; ubiquitination | process: DNA repair, induced; cell growth, inhibited | protein binding: FANCD2 (induced); MCM5 (disrupted) | other binding: DNA (induced) | note: prevents deubiquitination of FANCD2; inhibits dormant origin firing | PMID 25843623; 32117957
- S559 phosphorylation: SLSSSQCsQSLSVSQ | domain FANCI_HD2 | function: molecular association, regulation; ubiquitination | process: DNA repair, induced; cell growth, inhibited | protein binding: FANCD2 (induced); MCM5 (disrupted) | other binding: DNA (induced) | note: prevents deubiquitination of FANCD2; inhibits dormant origin firing | PMID 25843623; 28636932; 32117957
- S565 phosphorylation: CSQSLSVsQVHVDVH | domain FANCI_HD2 | function: molecular association, regulation; ubiquitination | other binding: DNA (induced) | note: prevents deubiquitination of FANCD2 | PMID 28636932; 32117957
